Human metapneumovirus M2-2 inhibition of IRF7 (Human-Metapneumovirus)
GO-CAM causal activity model. Organism: Homo sapiens, Human metapneumovirus CAN97-83.

Activities:
1. protein sequestering activity, enabled by M2 [direct assay: PMID 28768858]
   input: IRF7 [PMID 28768858]
   occurs in: cytoplasm [PMID 28768858]
   part of: negative regulation of type I interferon production [PMID 28768858]
   directly negatively regulates (-) step 4 (IRF7 DNA-binding transcription factor activity, RNA polymerase II-specific) [direct assay: PMID 28768858]

2. pattern recognition receptor activity, enabled by TLR9 [direct assay: PMID 14716310]
   occurs in: endoplasmic reticulum (part of dendritic cell) [PMID 14716310]
   part of: toll-like receptor 9 signaling pathway [PMID 23857366]
   indirectly positively regulates (+) step 3 (TBK1 protein serine/threonine kinase activity) [direct assay: PMID 14716310]

3. protein serine/threonine kinase activity, enabled by TBK1 [direct assay: PMID 25636800]
   input: IRF7 [PMID 14739303]
   occurs in: cytoplasm (part of dendritic cell) [PMID 14703513]
   part of: positive regulation of type I interferon production [PMID 14703513]
   directly positively regulates (+) step 4 (IRF7 DNA-binding transcription factor activity, RNA polymerase II-specific) [direct assay: PMID 25636800]

4. DNA-binding transcription factor activity, RNA polymerase II-specific, enabled by IRF7 [direct assay: PMID 17404045]
   occurs in: chromatin (part of dendritic cell) [PMID 11473119]
   part of: positive regulation of interferon-beta production [PMID 16979567]

Gene products: IRF7, M2, TBK1, TLR9